Pathway figure: Simplified schematic representation of the synthesis and metabolism of vitamin D.7-dehydrocholesterol in the skin is converted to previtamin D3 by UV-B and then is thermally isomerized to vitamin D3
Paper: Association of vitamin D3 and its metabolites in patients with and without type 2 diabetes and their relationship to diabetes complications. Alexandra E. Butler, et al. Ther Adv Chronic Dis. 2020;11:2040622320924159. PMC7534081, F1
Candidate Homo sapiens genes, from OCR of the figure and alias matching: CYP2R1, CYP24A1, CYP27B1

Caption: A simplified schematic representation of the synthesis and metabolism of vitamin D.7-dehydrocholesterol in the skin is converted to previtamin D3 by UV-B and then is thermally isomerized to vitamin D3. Transport of vitamin D3 from the skin to the liver is mediated by vitamin D binding protein (DBP) where vitamin D3 is hydroxylated at position 25 to 25(OH)D3, DBP then transports 25(OH)D3 to the kidney. 25(OH)D3/DBP is filtered by the glomeruli and 25(OH)D3 is taken up into the tubular cells, following DBP binding to megalin, a transmembrane protein. 25(OH)D3 undergoes a second hydroxylation step by the 1-alpha-hydroxylase Cyp27B1, converting to the active 1α,25 (OH)2D3, while 24 hydroxylase Cyp27A1 converts to 24,25(OH)2D3. Keratinocytes contribute to the 3-epimerase activity, but the exact sites of activity remain unknown. 3epi25(OH)D3 is converted by Cyp27A1 to 24,25(OH)D3 and Cyp27B1 to 1,25(OH)D3, in equal measure. Ergosterol (provitamin D2) is plant-based and is converted to ergocalciferol by UV-B light that then follows the same pathway as vitamin D3 that is depicted with the dotted line * to the liver to form 25(OH)D2 and then transported to the kidney and epimerized to the D2 metabolites.
